MNXR196207: R08811

Reaction: demethoxycurcumin = bisdemethoxycurcumin
Not balanced or not checked.
Compounds:
- demethoxycurcumin (MNXM1371659; chebi:65737), C20H18O5, charge 0, SMILES COC1=CC(/C=C/C(=O)CC(=O)/C=C/C2=CC=C(O)C=C2)=CC=C1O
- bisdemethoxycurcumin (MNXM1371965; chebi:71045), C19H16O4, charge 0, SMILES O=C(/C=C/C1=CC=C(O)C=C1)CC(=O)/C=C/C1=CC=C(O)C=C1

The same reaction in each source database:
- ModelSEED rxn15799 (R08811): Bisdemethoxycurcumin = Demethoxycurcumin
